Targets of SPT3 (part 1 of 2)
Saccharomyces cerevisiae S288C, Saccharomyces Genome Database

Regulator gene: YDR392W, transcriptional regulator SPT3

Targets (523):
- SSA1 (YAL005C), Hsp70 family ATPase SSA1: chromatin immunoprecipitation-chip, cellular response to heat
- ERP2 (YAL007C), Erp2p: microarray RNA expression level
- PMT2 (YAL023C), dolichyl-phosphate-mannose-protein mannosyltransferase PMT2: chromatin immunoprecipitation-chip, cellular response to heat
- CDC19 (YAL038W), pyruvate kinase CDC19: chromatin immunoprecipitation-chip, cellular response to heat
- GCV3 (YAL044C), glycine decarboxylase subunit H: chromatin immunoprecipitation-chip, cellular response to heat; microarray RNA expression level
- BDH1 (YAL060W), (R,R)-butanediol dehydrogenase: microarray RNA expression level
- RFA1 (YAR007C), replication factor A subunit protein RFA1: chromatin immunoprecipitation-chip, cellular response to heat
- YAR009C, truncated gag-pol fusion protein: microarray RNA expression level
- YAR010C, gag protein: microarray RNA expression level
- ADE1 (YAR015W), phosphoribosylaminoimidazolesuccinocarboxamide synthase: chromatin immunoprecipitation-chip, cellular response to heat
- YBL005W-A, gag protein: microarray RNA expression level
- YBL005W-B, gag-pol fusion protein: microarray RNA expression level
- LDB7 (YBL006C), Ldb7p: chromatin immunoprecipitation-chip, cellular response to heat
- SCT1 (YBL011W), bifunctional glycerol-3-phosphate/glycerone-phosphate O-acyltransferase SCT1: chromatin immunoprecipitation-chip, cellular response to heat
- ACH1 (YBL015W), acetyl-CoA hydrolase: chromatin immunoprecipitation-chip, cellular response to heat
- PIM1 (YBL022C), ATP-dependent Lon protease PIM1: chromatin immunoprecipitation-chip, cellular response to heat
- RIB1 (YBL033C), GTP cyclohydrolase II: chromatin immunoprecipitation-chip, cellular response to heat
- YBL055C, 3'-5'-exodeoxyribonuclease: chromatin immunoprecipitation-chip, cellular response to heat
- AAR2 (YBL074C), U5 snRNP complex subunit AAR2: chromatin immunoprecipitation-chip, cellular response to heat
- ILS1 (YBL076C), isoleucine--tRNA ligase ILS1: chromatin immunoprecipitation-chip, cellular response to heat
- YBL113C, uncharacterized protein: microarray RNA expression level
- YBR012W-A, gag protein: microarray RNA expression level
- RPL4A (YBR031W), 60S ribosomal protein uL4 RPL4A: chromatin immunoprecipitation-chip, cellular response to heat
- SCO1 (YBR037C), Cu-binding protein SCO1: chromatin immunoprecipitation-chip, cellular response to heat
- ZTA1 (YBR046C), NADPH:quinone reductase: chromatin immunoprecipitation-chip, cellular response to heat
- FMP23 (YBR047W), Fmp23p: chromatin immunoprecipitation-chip, cellular response to heat
- REB1 (YBR049C), DNA-binding protein REB1: chromatin immunoprecipitation-chip, cellular response to heat
- RFS1 (YBR052C), flavodoxin-like fold family protein: chromatin immunoprecipitation-chip, cellular response to heat
- NRG2 (YBR066C), Nrg2p: chromatin immunoprecipitation-chip, cellular response to heat
- BAP2 (YBR068C), branched-chain amino acid permease BAP2: chromatin immunoprecipitation-chip, cellular response to heat
- TAT1 (YBR069C), amino acid transporter TAT1: microarray RNA expression level
- ALG14 (YBR070C), N-acetylglucosaminyldiphosphodolichol N-acetylglucosaminyltransferase anchoring subunit ALG14: chromatin immunoprecipitation-chip, cellular response to heat
- YBR071W, uncharacterized protein: chromatin immunoprecipitation-chip, cellular response to heat
- HSP26 (YBR072W), chaperone protein HSP26: chromatin immunoprecipitation-chip, cellular response to heat
- UBC4 (YBR082C), E2 ubiquitin-conjugating protein UBC4: chromatin immunoprecipitation-chip, cellular response to heat
- YBR085C-A, uncharacterized protein: chromatin immunoprecipitation-chip, cellular response to heat
- IST2 (YBR086C), Ist2p: chromatin immunoprecipitation-chip, cellular response to heat
- PHO3 (YBR092C), acid phosphatase PHO3: microarray RNA expression level
- PHO5 (YBR093C), acid phosphatase PHO5: microarray RNA expression level
- FES1 (YBR101C), Hsp70 nucleotide exchange factor FES1: chromatin immunoprecipitation-chip, cellular response to heat
- VID24 (YBR105C), glucose-induced degradation complex subunit VID24: chromatin immunoprecipitation-chip, cellular response to heat
- TPS1 (YBR126C), alpha,alpha-trehalose-phosphate synthase (UDP-forming) TPS1: chromatin immunoprecipitation-chip, cellular response to heat
- ATG42 (YBR139W), carboxypeptidase C: chromatin immunoprecipitation-chip, cellular response to heat
- AMN1 (YBR158W), Amn1p: microarray RNA expression level
- YBR182C-A, uncharacterized protein: chromatin immunoprecipitation-chip, cellular response to heat
- PGI1 (YBR196C), glucose-6-phosphate isomerase: chromatin immunoprecipitation-chip, cellular response to heat
- YBR196C-A, uncharacterized protein: chromatin immunoprecipitation-chip, cellular response to heat
- GPX2 (YBR244W), glutathione peroxidase GPX2: microarray RNA expression level
- REI1 (YBR267W), Rei1p: chromatin immunoprecipitation-chip, cellular response to heat
- YBR284W, metallo-dependent hydrolase superfamily protein: chromatin immunoprecipitation-chip, cellular response to heat
- PHO89 (YBR296C), Pho89p: microarray RNA expression level
- ILV6 (YCL009C), acetolactate synthase regulatory subunit: chromatin immunoprecipitation-chip, cellular response to heat
- YCL020W, gag protein: microarray RNA expression level
- AGP1 (YCL025C), amino acid transporter AGP1: chromatin immunoprecipitation-chip, cellular response to heat
- HBN1 (YCL026C-B), putative nitroreductase: chromatin immunoprecipitation-chip, cellular response to heat
- GLK1 (YCL040W), glucokinase: chromatin immunoprecipitation-chip, cellular response to heat
- APA1 (YCL050C), bifunctional AP-4-A phosphorylase/ADP sulfurylase: chromatin immunoprecipitation-chip, cellular response to heat
- VAC17 (YCL063W), Vac17p: chromatin immunoprecipitation-chip, cellular response to heat
- CHA1 (YCL064C), L-serine/L-threonine ammonia-lyase CHA1: chromatin immunoprecipitation-chip, cellular response to heat; microarray RNA expression level
- CIT2 (YCR005C), citrate (Si)-synthase CIT2: chromatin immunoprecipitation-chip, cellular response to heat
- PGK1 (YCR012W), phosphoglycerate kinase: chromatin immunoprecipitation-chip, cellular response to heat
- HSP30 (YCR021C), Hsp30p: chromatin immunoprecipitation-chip, cellular response to heat
- YCR102C, uncharacterized protein: chromatin immunoprecipitation-chip, cellular response to heat
- RPN4 (YDL020C), stress-regulated transcription factor RPN4: chromatin immunoprecipitation-chip, cellular response to heat
- GPD1 (YDL022W), glycerol-3-phosphate dehydrogenase (NAD(+)) GPD1: chromatin immunoprecipitation-chip, cellular response to heat
- BDF2 (YDL070W), Bdf2p: chromatin immunoprecipitation-chip, cellular response to heat; microarray RNA expression level
- YET3 (YDL072C), Yet3p: chromatin immunoprecipitation-chip, cellular response to heat
- THI3 (YDL080C), branched-chain-2-oxoacid decarboxylase THI3: chromatin immunoprecipitation-chip, cellular response to heat
- RPN6 (YDL097C), proteasome regulatory particle lid subunit RPN6: chromatin immunoprecipitation-chip, cellular response to heat
- YDL124W, aldo-keto reductase superfamily protein: chromatin immunoprecipitation-chip, cellular response to heat
- HNT1 (YDL125C), adenosine 5'-monophosphoramidase: chromatin immunoprecipitation-chip, cellular response to heat
- COP1 (YDL145C), coatomer subunit alpha: chromatin immunoprecipitation-chip, cellular response to heat
- RPN5 (YDL147W), proteasome regulatory particle lid subunit RPN5: chromatin immunoprecipitation-chip, cellular response to heat
- PAR32 (YDL173W), Par32p: chromatin immunoprecipitation-chip, cellular response to heat
- AIT1 (YDL180W), Ait1p: chromatin immunoprecipitation-chip, cellular response to heat
- LYS20 (YDL182W), homocitrate synthase LYS20: chromatin immunoprecipitation-chip, cellular response to heat
- GDH2 (YDL215C), glutamate dehydrogenase (NAD(+)): chromatin immunoprecipitation-chip, cellular response to heat
- BRE4 (YDL231C), Bre4p: microarray RNA expression level
- RCR2 (YDR003W), Rcr2p: chromatin immunoprecipitation-chip, cellular response to heat
- SOK1 (YDR006C), Sok1p: chromatin immunoprecipitation-chip, cellular response to heat
- GCV1 (YDR019C), glycine decarboxylase subunit T: microarray RNA expression level
- YDR034C-A, uncharacterized protein: microarray RNA expression level
- YDR034C-C, gag protein: microarray RNA expression level
- YDR034C-D, gag-pol fusion protein: microarray RNA expression level
- HEM13 (YDR044W), coproporphyrinogen oxidase: chromatin immunoprecipitation-chip, cellular response to heat
- TPI1 (YDR050C), triose-phosphate isomerase TPI1: chromatin immunoprecipitation-chip, cellular response to heat
- CDC34 (YDR054C), SCF E2 ubiquitin-protein ligase catalytic subunit CDC34: chromatin immunoprecipitation-chip, cellular response to heat
- AFR1 (YDR085C), Afr1p: chromatin immunoprecipitation-chip, cellular response to heat
- YDR098C-A, gag protein: microarray RNA expression level
- YDR098C-B, gag-pol fusion protein: microarray RNA expression level
- TVP15 (YDR100W), Tvp15p: chromatin immunoprecipitation-chip, cellular response to heat
- ARX1 (YDR101C), putative hydrolase: chromatin immunoprecipitation-chip, cellular response to heat
- INO2 (YDR123C), Ino2p: chromatin immunoprecipitation-chip, cellular response to heat
- NUM1 (YDR150W), Num1p: chromatin immunoprecipitation-chip, cellular response to heat
- CTH1 (YDR151C), putative mRNA-binding protein CTH1: chromatin immunoprecipitation-chip, cellular response to heat
- GIR2 (YDR152W), Gir2p: chromatin immunoprecipitation-chip, cellular response to heat
- CPR1 (YDR155C), peptidylprolyl isomerase CPR1: chromatin immunoprecipitation-chip, cellular response to heat
- RPA14 (YDR156W), DNA-directed RNA polymerase I subunit RPA14: chromatin immunoprecipitation-chip, cellular response to heat
- YDR170W-A, gag protein: microarray RNA expression level
- HSP42 (YDR171W), heat shock protein HSP42: chromatin immunoprecipitation-chip, cellular response to heat
- ARG82 (YDR173C), inositol polyphosphate multikinase: chromatin immunoprecipitation-chip, cellular response to heat
- HMO1 (YDR174W), Hmo1p: chromatin immunoprecipitation-chip, cellular response to heat
- CPP2 (YDR210W), cysteine-rich palmitoylated domain-containing protein CPP2: chromatin immunoprecipitation-chip, cellular response to heat
- YDR210W-A, gag protein: microarray RNA expression level
- AHA1 (YDR214W), Aha1p: chromatin immunoprecipitation-chip, cellular response to heat
- COX20 (YDR231C), Cox20p: chromatin immunoprecipitation-chip, cellular response to heat
- HEM1 (YDR232W), 5-aminolevulinate synthase: chromatin immunoprecipitation-chip, cellular response to heat
- SEC26 (YDR238C), coatomer subunit beta: chromatin immunoprecipitation-chip, cellular response to heat
- YDR246W-A, uncharacterized protein: chromatin immunoprecipitation-chip, cellular response to heat
- YDR249C, uncharacterized protein: chromatin immunoprecipitation-chip, cellular response to heat
- YDR261C-C, gag protein: microarray RNA expression level
- YDR261C-D, gag-pol fusion protein: microarray RNA expression level
- YDR261W-A, gag protein: microarray RNA expression level
- AKR1 (YDR264C), palmitoyltransferase AKR1: chromatin immunoprecipitation-chip, cellular response to heat
- PEX10 (YDR265W), ubiquitin-protein ligase peroxin 10: chromatin immunoprecipitation-chip, cellular response to heat
- BSC2 (YDR275W), triglyceride-associated lipolysis regulator TLD1: chromatin immunoprecipitation-chip, cellular response to heat
- PMP3 (YDR276C), Pmp3p: chromatin immunoprecipitation-chip, cellular response to heat
- NSE3 (YDR288W), Smc5-Smc6 complex subunit NSE3: chromatin immunoprecipitation-chip, cellular response to heat
- GIC2 (YDR309C), Gic2p: chromatin immunoprecipitation-chip, cellular response to heat
- PIB1 (YDR313C), phosphatidylinositol-3-phosphate-binding ubiquitin-protein ligase: chromatin immunoprecipitation-chip, cellular response to heat
- YDR316W-A, gag protein: microarray RNA expression level
- YDR316W-B, gag-pol fusion protein: microarray RNA expression level
- TRP4 (YDR354W), anthranilate phosphoribosyltransferase: chromatin immunoprecipitation-chip, cellular response to heat
- YDR365W-A, gag protein: microarray RNA expression level
- YDR365W-B, gag-pol fusion protein: microarray RNA expression level
- MOR1 (YDR366C), Mor1p: microarray RNA expression level
- PHO92 (YDR374C), mRNA-binding phosphate metabolism regulator: chromatin immunoprecipitation-chip, cellular response to heat
- SDH6 (YDR379C-A), Sdh6p: chromatin immunoprecipitation-chip, cellular response to heat
- RGA2 (YDR379W), GTPase-activating protein RGA2: chromatin immunoprecipitation-chip, cellular response to heat
- ARO10 (YDR380W), phenylpyruvate decarboxylase ARO10: chromatin immunoprecipitation-chip, cellular response to heat
- ATO3 (YDR384C), putative ammonium permease ATO3: chromatin immunoprecipitation-chip, cellular response to heat
- PDR15 (YDR406W), ATP-binding cassette multidrug transporter PDR15: chromatin immunoprecipitation-chip, cellular response to heat
- DYN2 (YDR424C), dynein light chain: chromatin immunoprecipitation-chip, cellular response to heat
- GNP1 (YDR508C), glutamine permease GNP1: chromatin immunoprecipitation-chip, cellular response to heat
- SMT3 (YDR510W), SUMO family protein SMT3: chromatin immunoprecipitation-chip, cellular response to heat
- EMI2 (YDR516C), putative glucokinase: chromatin immunoprecipitation-chip, cellular response to heat
- HSP31 (YDR533C), glutathione-independent methylglyoxalase: chromatin immunoprecipitation-chip, cellular response to heat
- GLC3 (YEL011W), 1,4-alpha-glucan branching enzyme: chromatin immunoprecipitation-chip, cellular response to heat
- PMP2 (YEL017C-A), proteolipid ATPase: chromatin immunoprecipitation-chip, cellular response to heat
- GTT3 (YEL017W), Gtt3p: chromatin immunoprecipitation-chip, cellular response to heat
- UTR4 (YEL038W), putative acireductone synthase UTR4: chromatin immunoprecipitation-chip, cellular response to heat
- IES6 (YEL044W), Ies6p: chromatin immunoprecipitation-chip, cellular response to heat
- GLY1 (YEL046C), threonine aldolase GLY1: chromatin immunoprecipitation-chip, cellular response to heat
- DLD3 (YEL071W), D-lactate dehydrogenase: chromatin immunoprecipitation-chip, cellular response to heat
- EDC2 (YER035W), Edc2p: chromatin immunoprecipitation-chip, cellular response to heat
- FCY2 (YER056C), purine-cytosine permease: microarray RNA expression level
- GPP2 (YER062C), glycerol-1-phosphatase GPP2: chromatin immunoprecipitation-chip, cellular response to heat
- VHR2 (YER064C), Vhr2p: chromatin immunoprecipitation-chip, cellular response to heat
- MOT2 (YER068W), CCR4-NOT core ubiquitin-protein ligase subunit MOT2: chromatin immunoprecipitation-chip, cellular response to heat
- SER3 (YER081W), phosphoglycerate dehydrogenase SER3: microarray RNA expression level
- DOT6 (YER088C), Dot6p: chromatin immunoprecipitation-chip, cellular response to heat
- MET6 (YER091C), 5-methyltetrahydropteroyltriglutamate-homocysteine S-methyltransferase: chromatin immunoprecipitation-chip, cellular response to heat
- IES5 (YER092W), Ies5p: chromatin immunoprecipitation-chip, cellular response to heat
- RAD51 (YER095W), recombinase RAD51: chromatin immunoprecipitation-chip, cellular response to heat
- SSA4 (YER103W), Hsp70 family chaperone SSA4: chromatin immunoprecipitation-chip, cellular response to heat
- YER137C-A, gag protein: microarray RNA expression level
- YER138C, gag-pol fusion protein: microarray RNA expression level
- YER138W-A, uncharacterized protein: microarray RNA expression level
- FTR1 (YER145C), high-affinity iron permease FTR1: microarray RNA expression level
- SPI1 (YER150W), Spi1p: chromatin immunoprecipitation-chip, cellular response to heat
- YER159C-A, gag protein: microarray RNA expression level
- PDA1 (YER178W), pyruvate dehydrogenase (acetyl-transferring) subunit E1 alpha: chromatin immunoprecipitation-chip, cellular response to heat
- YFL002W-A, gag-pol fusion protein: microarray RNA expression level
- YFL002W-B, gag protein: microarray RNA expression level
- HSP12 (YFL014W), lipid-binding protein HSP12: chromatin immunoprecipitation-chip, cellular response to heat
- MDJ1 (YFL016C), Mdj1p: chromatin immunoprecipitation-chip, cellular response to heat
- BUD27 (YFL023W), prefoldin-like protein: chromatin immunoprecipitation-chip, cellular response to heat
- EPL1 (YFL024C), Epl1p: chromatin immunoprecipitation-chip, cellular response to heat
- CAK1 (YFL029C), cyclin-dependent protein kinase-activating kinase CAK1: chromatin immunoprecipitation-chip, cellular response to heat
- RGD2 (YFL047W), GTPase-activating protein RGD2: chromatin immunoprecipitation-chip, cellular response to heat
- YFR006W, putative Xaa-Pro dipeptidase: chromatin immunoprecipitation-chip, cellular response to heat
- MET10 (YFR030W), sulfite reductase subunit alpha: microarray RNA expression level
- IRC7 (YFR055W), cysteine-S-conjugate beta-lyase IRC7: microarray RNA expression level
- PMA1 (YGL008C), H(+)-exporting P2-type ATPase PMA1: microarray RNA expression level
- JAC1 (YGL018C), J-type chaperone JAC1: chromatin immunoprecipitation-chip, cellular response to heat
- PNC1 (YGL037C), nicotinamidase: chromatin immunoprecipitation-chip, cellular response to heat
- SDS23 (YGL056C), Sds23p: chromatin immunoprecipitation-chip, cellular response to heat
- PYC1 (YGL062W), pyruvate carboxylase 1: chromatin immunoprecipitation-chip, cellular response to heat
- MF(ALPHA)2 (YGL089C), Mf(Alpha)2p: microarray RNA expression level
- CDC20 (YGL116W), ubiquitin-protein transferase activating protein CDC20: chromatin immunoprecipitation-chip, cellular response to heat
- ARO2 (YGL148W), bifunctional chorismate synthase/riboflavin reductase: chromatin immunoprecipitation-chip, cellular response to heat
- TOS3 (YGL179C), serine/threonine protein kinase TOS3: chromatin immunoprecipitation-chip, cellular response to heat
- COX4 (YGL187C), cytochrome c oxidase subunit IV: chromatin immunoprecipitation-chip, cellular response to heat
- EDC1 (YGL222C), Edc1p: chromatin immunoprecipitation-chip, cellular response to heat
- YGR027W-A, gag protein: microarray RNA expression level
- YGR027W-B, gag-pol fusion protein: microarray RNA expression level
- POP6 (YGR030C), ribonuclease P/MRP protein subunit POP6: chromatin immunoprecipitation-chip, cellular response to heat
- YGR035C, uncharacterized protein: chromatin immunoprecipitation-chip, cellular response to heat
- YGR038C-A, gag protein: microarray RNA expression level
- YGR045C, uncharacterized protein: chromatin immunoprecipitation-chip, cellular response to heat
- UFD1 (YGR048W), polyubiquitin-binding protein UFD1: chromatin immunoprecipitation-chip, cellular response to heat
- MUP1 (YGR055W), Mup1p: chromatin immunoprecipitation-chip, cellular response to heat
- ERG25 (YGR060W), methylsterol monooxygenase: chromatin immunoprecipitation-chip, cellular response to heat
- VHT1 (YGR065C), Vht1p: chromatin immunoprecipitation-chip, cellular response to heat
- CTT1 (YGR088W), catalase T: chromatin immunoprecipitation-chip, cellular response to heat
- CLB1 (YGR108W), B-type cyclin CLB1: microarray RNA expression level
- YGR121W-A, uncharacterized protein: chromatin immunoprecipitation-chip, cellular response to heat
- BTN2 (YGR142W), Btn2p: chromatin immunoprecipitation-chip, cellular response to heat
- YGR146C-A, uncharacterized protein: chromatin immunoprecipitation-chip, cellular response to heat
- CYS4 (YGR155W), cystathionine beta-synthase CYS4: microarray RNA expression level
- CHO2 (YGR157W), phosphatidylethanolamine N-methyltransferase: chromatin immunoprecipitation-chip, cellular response to heat
- RTS3 (YGR161C), Rts3p: chromatin immunoprecipitation-chip, cellular response to heat
- YGR161C-C, gag protein: microarray RNA expression level
- YGR161C-D, gag-pol fusion protein: microarray RNA expression level
- YGR161W-A, gag protein: microarray RNA expression level
- YGR161W-B, gag-pol fusion protein: microarray RNA expression level
- YGR161W-C, uncharacterized protein: chromatin immunoprecipitation-chip, cellular response to heat
- ERG1 (YGR175C), squalene monooxygenase: microarray RNA expression level
- TDH3 (YGR192C), glyceraldehyde-3-phosphate dehydrogenase (phosphorylating) TDH3: chromatin immunoprecipitation-chip, cellular response to heat
- SNG1 (YGR197C), Sng1p: chromatin immunoprecipitation-chip, cellular response to heat
- YPP1 (YGR198W), Ypp1p: chromatin immunoprecipitation-chip, cellular response to heat
- YCH1 (YGR203W), phosphatase YCH1: chromatin immunoprecipitation-chip, cellular response to heat
- YGR210C, uncharacterized protein: chromatin immunoprecipitation-chip, cellular response to heat
- ZPR1 (YGR211W), zinc finger-containing protein ZPR1: chromatin immunoprecipitation-chip, cellular response to heat
- HSV2 (YGR223C), phosphatidylinositol-3,5-bisphosphate binding protein HSV2: chromatin immunoprecipitation-chip, cellular response to heat
- YHB1 (YGR234W), flavohemoglobin: microarray RNA expression level
- MPC3 (YGR243W), mitochondrial pyruvate carrier: chromatin immunoprecipitation-chip, cellular response to heat
- ENO1 (YGR254W), phosphopyruvate hydratase ENO1: chromatin immunoprecipitation-chip, cellular response to heat
- STE20 (YHL007C), mitogen-activated protein kinase kinase kinase kinase STE20: chromatin immunoprecipitation-chip, cellular response to heat
- YHL050C, uncharacterized protein: microarray RNA expression level
- SOD2 (YHR008C), superoxide dismutase SOD2: chromatin immunoprecipitation-chip, cellular response to heat
- ERC1 (YHR032W), Erc1p: chromatin immunoprecipitation-chip, cellular response to heat
- YHK8 (YHR048W), Yhk8p: chromatin immunoprecipitation-chip, cellular response to heat
- FSH1 (YHR049W), putative serine hydrolase: chromatin immunoprecipitation-chip, cellular response to heat
- CUP1-2 (YHR055C), metallothionein CUP1-2: chromatin immunoprecipitation-chip, cellular response to heat
- PCL5 (YHR071W), Pcl5p: microarray RNA expression level
- LRP1 (YHR081W), Lrp1p: chromatin immunoprecipitation-chip, cellular response to heat
- RTC3 (YHR087W), Rtc3p: chromatin immunoprecipitation-chip, cellular response to heat
- KIC1 (YHR102W), putative serine/threonine protein kinase KIC1: chromatin immunoprecipitation-chip, cellular response to heat
- ARO9 (YHR137W), aromatic-amino-acid:2-oxoglutarate transaminase: microarray RNA expression level
- YAP1801 (YHR161C), Yap1801p: chromatin immunoprecipitation-chip, cellular response to heat
- MPC2 (YHR162W), mitochondrial pyruvate carrier: chromatin immunoprecipitation-chip, cellular response to heat
- NMD3 (YHR170W), ribosome-binding protein NMD3: chromatin immunoprecipitation-chip, cellular response to heat
- ENO2 (YHR174W), phosphopyruvate hydratase ENO2: chromatin immunoprecipitation-chip, cellular response to heat
- OYE2 (YHR179W), NADPH dehydrogenase: chromatin immunoprecipitation-chip, cellular response to heat
- AIM46 (YHR199C), Aim46p: chromatin immunoprecipitation-chip, cellular response to heat
- YHR214C-B, gag-pol fusion protein: microarray RNA expression level
- YHR214C-C, gag protein: microarray RNA expression level
- PHO12 (YHR215W), acid phosphatase PHO12: microarray RNA expression level
- TIR3 (YIL011W), Tir3p: chromatin immunoprecipitation-chip, cellular response to heat
- BAR1 (YIL015W), aspartyl protease BAR1: chromatin immunoprecipitation-chip, cellular response to heat
- FAF1 (YIL019W), Faf1p: chromatin immunoprecipitation-chip, cellular response to heat
- YIL055C, uncharacterized protein: chromatin immunoprecipitation-chip, cellular response to heat
- YIL060W, uncharacterized protein: microarray RNA expression level
- AIR1 (YIL079C), TRAMP complex RNA-binding subunit: chromatin immunoprecipitation-chip, cellular response to heat
- SLM1 (YIL105C), phosphatidylinositol 4,5-bisphosphate-binding protein: chromatin immunoprecipitation-chip, cellular response to heat
- SDP1 (YIL113W), mitogen-activated protein kinase tyrosine protein phosphatase SDP1: chromatin immunoprecipitation-chip, cellular response to heat
- HIS5 (YIL116W), histidinol-phosphate transaminase: chromatin immunoprecipitation-chip, cellular response to heat
- PRM5 (YIL117C), pheromone-regulated protein PRM5: chromatin immunoprecipitation-chip, cellular response to heat
- RHO3 (YIL118W), Rho family GTPase RHO3: chromatin immunoprecipitation-chip, cellular response to heat
- SIM1 (YIL123W), putative glucosidase SIM1: chromatin immunoprecipitation-chip, cellular response to heat
- YAP5 (YIR018W), Yap5p: chromatin immunoprecipitation-chip, cellular response to heat
- DAL7 (YIR031C), malate synthase DAL7: chromatin immunoprecipitation-chip, cellular response to heat
- RNR2 (YJL026W), ribonucleotide-diphosphate reductase subunit RNR2: chromatin immunoprecipitation-chip, cellular response to heat
- KAR2 (YJL034W), Hsp70 family ATPase KAR2: chromatin immunoprecipitation-chip, cellular response to heat
- TAD2 (YJL035C), tRNA(adenine34) deaminase: chromatin immunoprecipitation-chip, cellular response to heat
- MHP1 (YJL042W), Mhp1p: chromatin immunoprecipitation-chip, cellular response to heat
- YJL047C-A, uncharacterized protein: chromatin immunoprecipitation-chip, cellular response to heat
